Organism: Bordetella petrii (strain ATCC BAA-461 / DSM 12804 / CCUG 43448 / CIP 107267 / Se-1111R)

Sub-pathway: UMP from uracil
Step 1 of 1: Uracil phosphoribosyltransferase, gene upp (Bpet3644), UniProt A9HZV9, EC 2.4.2.9
  UMP + diphosphate = 5-phospho-alpha-D-ribose 1-diphosphate + uracil [RHEA:13017]
  Cofactors: Mg(2+)
  Regulation: Allosterically activated by GTP.
  Evidence for the pathway: by sequence model

Pathway: UMP biosynthesis via salvage pathway (pyrimidine metabolism) in Bordetella petrii (strain ATCC BAA-461 / DSM 12804 / CCUG 43448 / CIP 107267 / Se-1111R).
